Relations of Homo sapiens ATP(4-) in HumanCyc, through Pathway Commons
These relations were computed from reaction records, so a cited paper may support only one of the underlying steps.

ATP(4-) is produced from ADP-D-ribose(2-); adenosine 5'-tetraphosphate(5-); diphosphoric acid.
ATP(4-) is used to produce 2'-3'-cGAMP(2-); 3',5'-cyclic AMP(1-) [PMID 1427768, 1677768, 2001286, 2114169, 3104109, 6328915 and 33 more]; adenosine 5'-monophosphate(2-); hydrogenphosphate [PMID 10864948, 17662945]; pppA2'p5'A2'p5'A; pppGp(2'->5')A(5-).
ATP(4-) reacts with GTP(4-) [PMID 21947006, 22705373, 23142775, 23258412, 23258413, 23647843]; water [PMID 8955160, 9676430, 17466261, 17662945].